Complex: Transcription initiation factor complex (TAF5, TAF6, TAF9, TAF11, TBP)
Species: Homo sapiens
Database: CORUM
Description: Human transcription initiation factor TFIID contains the TATA-binding protein (TBP) and several TBP-associated factors (TAFs). The authors suggest that hTAFII100 may help stabilize interactions of the histone-likeTAFs, perhaps within an octamer structure.
Functions: DNA-templated transcription initiation
Cell line: HeLa cells
Purification: coimmunoprecipitation; far western blotting; affinity technology
Reference: PMID 9045704

Subunits (5):
- TAF11 (TATA-box binding protein associated factor 11): Transcription initiation factor TFIID subunit 11
- TAF5 (TATA-box binding protein associated factor 5): Transcription initiation factor TFIID subunit 5
- TAF6 (TATA-box binding protein associated factor 6): Transcription initiation factor TFIID subunit 6
- TAF9 (TATA-box binding protein associated factor 9): Transcription initiation factor TFIID subunit 9
- TBP (TATA-box binding protein): TATA-box-binding protein
